MNXR150784: (13E)-8alpha-hydroxylabd-13-en-15-yl-diphosphate diphosphate-lyase (cis-abienol forming)

Reaction: diphosphate (MNXM11) + cis-abienol (MNXM741730) = 8-hydroxycopalyl diphosphate (MNXM4530)
Mass and charge balanced.
Compounds:
- diphosphate (MNXM11; chebi:33019), HO7P2, charge -3, SMILES [H]OP(=O)([O-])OP(=O)([O-])[O-]
- cis-abienol (MNXM741730; chebi:68624), C20H34O, charge 0, SMILES C=C/C(C)=C\C[C@@H]1[C@@]2(C)CCCC(C)(C)[C@@H]2CC[C@@]1(C)O
- 8-hydroxycopalyl diphosphate (MNXM4530; chebi:64283), C20H35O8P2, charge -3, SMILES C/C(=C\COP(=O)([O-])OP(=O)([O-])[O-])CC[C@@H]1[C@@]2(C)CCCC(C)(C)[C@@H]2CC[C@@]1(C)O
EC numbers: 4.2.3.140 (cis-abienol synthase)

The same reaction in each source database:
- KEGG R10276 ((13E)-8alpha-hydroxylabd-13-en-15-yl-diphosphate diphosphate-lyase (cis-abienol forming); copal-8-ol-diphosphate diphosphate-lyase (cis-abienol forming)): C20270 <=> C20481 + Diphosphate
- Rhea 34463: 8-hydroxycopalyl diphosphate = cis-abienol + diphosphate
- ModelSEED rxn40122 ((13E)-8alpha-hydroxylabd-13-en-15-yl-diphosphate diphosphate-lyase (cis-abienol forming); copal-8-ol-diphosphate diphosphate-lyase (cis-abienol forming)): (13E)-8alpha-hydroxylabda-13-en-15-yl diphosphate = PPi + H+ + cis-Abienol
